Regulator: A9/b1 integrin
Type: complex
Organism: Homo sapiens
Identifier: SIGNOR-C166
Members: ITGB1, ITGA9

Targets:
- A9/b1 integrin (complex) up-regulates Cell_adhesion (phenotype) (indirect). PMID 25388208
- A9/b1 integrin (complex) increases the expression of IL1B (indirect). PMID 24241034
- A9/b1 integrin (complex) increases the expression of IL6 (indirect). PMID 24241034
- A9/b1 integrin (complex) up-regulates the activity of PTK2 (indirect). PMID 15688067
- A9/b1 integrin (complex) increases the expression of TNF (indirect). PMID 24241034